A KEGG ortholog group

## Functional classification
* KEGG Orthology (KO) > Brite Hierarchies > Protein families: signaling and cellular processes > G protein-coupled receptors
* G protein-coupled receptors > Rhodopsin family > Others > Mas proto-oncogene and Mas-related (MRGs)

The ortholog described above: Mas-related G protein-coupled receptor member E
KEGG ortholog K08393
Symbol: MRGPRE

## Genes in model organisms
* Homo sapiens (human): MRGPRE
* Mus musculus (house mouse): Mrgpre
* Rattus norvegicus (rat): Mrgpre
